Pathway figure: NEAT1 exerts antihantaviral effects by acting as positive feedback for RIG-I signaling
Paper: The Long Noncoding RNA NEAT1 Exerts Antihantaviral Effects by Acting as Positive Feedback for RIG-I Signaling. Hongwei Ma, et al. J Virol. 2017 May 1;91(9):e02250-16. PMC5391460, F9
Text mining of the figure suggests these Homo sapiens genes: DDX60, MAVS, TRAF3, SFPQ, IRF7

Caption: NEAT1 exerts antihantaviral effects by acting as positive feedback for RIG-I signaling. Innate immunity is the first line of defense against microbe invasion. Host PRRs such as RIG-I can recognize the PAMPs of viruses and induce robust innate immune responses against viral infection. Known signaling is shown in boxes outlined in red. Our research indicated that RIG-I and DDX60 might interact with each other to recognize HTNV, which, on the one hand, promotes IFN and cytokine production, and, on the other hand, induces NEAT1 transcription through the RIG-I–IRF7 pathway. As positive feedback, NEAT1 promoted RIG-I and DDX60 expression and enhanced HTNV-induced IFN responses. The specific molecular mechanism might be that NEAT1 relocates SFPQ from the potential promoter region to paraspeckles in the nucleus, thereby facilitating the expression of multiple antiviral genes. Taken together, the lncRNA NEAT1 can exert antihantaviral effects by modulating host innate immune responses.
